FARP1: innate immunity interactions
Curated in InnateDB. Organism: Homo sapiens.

- FARP1 interacts with ELAVL1 (physical association; FARP1 rna). anti bait coimmunoprecipitation, epithelial cell, cervical cancer cell line, PMID 19322201